SCD5 (stearoyl-CoA desaturase 5)
Homo sapiens, CollecTRI2

Regulator class: other regulator or complex
Content: signed links from curated resources and from text mining of abstracts (ExTRI2); counts in brackets are statements of an increase or a decrease

Targets with no sign in the literature, given a positive sign by the database's default rules (1):
- EGR2 (early growth response 2): TRRUST; PMID 22510410
